Transaldolase (gene TALDO1, UniProt Q58DR3, BMDBP00104)

Organism: Bos taurus
Type: enzyme
General function: Carbohydrate transport and metabolism
Specific function: Transaldolase is important for the balance of metabolites in the pentose-phosphate pathway.

Pathways:
Carbohydrate degradation; D-glyceraldehyde 3-phosphate and beta-D-fructose 6-phosphate from D-ribose 5-phosphate and D-xylulose 5-phosphate (non-oxidative stage): step 2/3; Pentose Phosphate Pathway (SMP0087246)

Associated metabolites:
Fructose 6-phosphate; D-Sedoheptulose 7-phosphate; D-Erythrose 4-phosphate